2,2',3,3',5,5'-Hexachlorobiphenyl
KEGG compound C14367
Also called: PCB 133

Properties
Formula: C12H4Cl6
Exact mass: 357.8444
Mol weight: 360.8782

Cross-references
CAS: 35694-04-3
PubChem: 17395367
ChEBI: 34197
NIKKAJI: J151.554C
